ADH1 (Saccharomyces cerevisiae): relations recorded in KEGG
Pathway Commons derived these pairs by rule from the database's reactions. Any PMIDs belong to those reactions, and may not test the pair.

ADH1 controls consumption of aldehyde; primary alcohol.
ADH1 controls production of aldehyde; primary alcohol.